A lipid-related gene of Caenorhabditis elegans (LIPID MAPS Proteome Database).

Cofactor: Note=Biotin. ;
Similarity: Contains ATP-grasp domain.
Similarity: Contains biotin carboxylation domain.
Similarity: Contains biotinyl-binding domain.
GO function: acetyl-CoA carboxylase activity (ISS); ATP binding (IEA); biotin carboxylase activity (IEA); metal ion binding (IEA)
GO process: fatty acid biosynthetic process (IMP); nematode larval development (IMP); polarity specification of anterior/posterior axis (IMP); water homeostasis (IMP)
Domains: ATP-grasp fold; ATP-grasp fold, subdomain 1; ATP-grasp fold, subdomain 2; Acetyl-CoA carboxylase, central domain; Acetyl-coenzyme A carboxyltransferase, C-terminal; Acetyl-coenzyme A carboxyltransferase, N-terminal; Biotin carboxylase, C-terminal; Biotin carboxylation domain; Biotin/lipoyl attachment; Carbamoyl-phosphate synthase, large subunit, N-terminal; Carbamoyl-phosphate synthetase large subunit-like, ATP-binding domain; Carboxyl transferase; ClpP/crotonase-like domain; Pre-ATP-grasp domain; Rudiment single hybrid motif; Single hybrid motif

Name of this entry: pod-2, Protein POD-2 (Caenorhabditis elegans).